A compound

Properties
- Formula: C26H36O11
- Exact mass: 524.2258
- Mol weight: 524.5574

Classification
- Phytochemical compounds > Terpenoids > Diterpenoids (C20) > Others

This compound is Mascaroside.
KEGG compound C09132

Cross-references
- CAS: 55465-97-9
- PubChem: 11324
- ChEBI: 6697
- KNApSAcK: C00003453
- 3DMET: B02707
- NIKKAJI: J12.929A
